# transmembrane protein 170B
KEGG ortholog K28443
Symbol: TMEM170B

[Genes in model organisms]
* Homo sapiens (human): TMEM170B
